# P4-PR-RAS-ERK signaling pathway
KEGG network element N01360, Homo sapiens
Type: Reference

Definition
P4 -> (PGR+SRC) -> GRB2 -> SOS -> RAS -> RAF -> MEK -> ERK -> CCND1

Steps
(1) P4 (Progesterone) activates (PGR+SRC).
(2) (PGR+SRC) activates GRB2.
(3) GRB2 activates SOS (SOS1, SOS2).
(4) SOS activates RAS (HRAS, KRAS, NRAS).
(5) RAS activates RAF (ARAF, BRAF, RAF1).
(6) RAF activates MEK (MAP2K1, MAP2K2).
(7) MEK activates ERK (MAPK1, MAPK3).
(8) ERK activates CCND1.

Metabolites
* Progesterone (C00410)

Genes
* PGR; progesterone receptor (GeneID 5241)
* SRC; SRC proto-oncogene, non-receptor tyrosine kinase (GeneID 6714)
* GRB2; growth factor receptor bound protein 2 (GeneID 2885)
* SOS1; SOS Ras/Rac guanine nucleotide exchange factor 1 (GeneID 6654)
* SOS2; SOS Ras/Rho guanine nucleotide exchange factor 2 (GeneID 6655)
* HRAS; HRas proto-oncogene, GTPase (GeneID 3265)
* KRAS; KRAS proto-oncogene, GTPase (GeneID 3845)
* NRAS; NRAS proto-oncogene, GTPase (GeneID 4893)
* ARAF; A-Raf proto-oncogene, serine/threonine kinase (GeneID 369)
* BRAF; B-Raf proto-oncogene, serine/threonine kinase (GeneID 673)
* RAF1; Raf-1 proto-oncogene, serine/threonine kinase (GeneID 5894)
* MAP2K1; mitogen-activated protein kinase kinase 1 (GeneID 5604)
* MAP2K2; mitogen-activated protein kinase kinase 2 (GeneID 5605)
* MAPK1; mitogen-activated protein kinase 1 (GeneID 5594)
* MAPK3; mitogen-activated protein kinase 3 (GeneID 5595)
* CCND1; cyclin D1 (GeneID 595)

Network maps
* ERK signaling (cancer) (nt06210)

References
* Pedroza DA et al. Classical and Non-Classical Progesterone Signaling in Breast Cancers. Cancers (Basel) 12:2440 (2020) doi:10.3390/cancers12092440
* Faivre EJ et al. Progesterone receptor rapid signaling mediates serine 345 phosphorylation and tethering to specificity protein 1 transcription factors. Mol Endocrinol 22:823-37 (2008) doi:10.1210/me.2007-0437
* Boonyaratanakornkit V et al. Extranuclear signaling by sex steroid receptors and clinical implications in breast cancer. Mol Cell Endocrinol 466:51-72 (2018) doi:10.1016/j.mce.2017.11.010
* Mani SK and Oyola MG. Progesterone signaling mechanisms in brain and behavior. Front Endocrinol (Lausanne) 3:7 (2012) doi:10.3389/fendo.2012.00007
